EC 3.4.21.89: signal peptidase I

Reaction catalysed:
- Cleavage of hydrophobic, N-terminal signal or leader sequences from secreted and periplasmic proteins
Other names: bacterial leader peptidase I; phage-procoat-leader peptidase; SPase I
Comments:
- Unaffected by inhibitors of most serine peptidases, but site-directed mutagenesis implicates a Ser/Lys catalytic dyad in activity.
- Cleaves a single bond -Ala-|-Ala- in M13 phage procoat protein, producing free signal peptide and coat protein.
- Eukaryote signal peptidases that may have somewhat different specificity are known from the endoplasmic reticulum membrane and mitochondrial inner membrane.
- Belongs to peptidase family S26.
- Formerly EC 3.4.99.36.
Class: Hydrolases (EC 3.-.-.-) > Acting on peptide bonds (peptidases) (EC 3.4.-.-) > Serine endopeptidases (EC 3.4.21.-)

Swiss-Prot proteins (135 in 120 organisms):
- Ajellomyces capsulatus (strain G186AR / H82 / ATCC MYA-2454 / RMSCC 2432) (Darling's disease fungus) (Histoplasma capsulatum): SEC11 (C0NKT8)
- Ajellomyces capsulatus (strain H143) (Darling's disease fungus) (Histoplasma capsulatum): SEC11 (C6HB29)
- Ajellomyces capsulatus (strain H88) (Darling's disease fungus) (Histoplasma capsulatum): SEC11 (F0UDD2)
- Ajellomyces dermatitidis (strain ER-3 / ATCC MYA-2586) (Blastomyces dermatitidis): SEC11 (C5G8L5)
- Aquifex aeolicus (strain VF5): lepB (O67088)
- Arabidopsis thaliana (Mouse-ear cress): PLSP1 (Q8H0W1), TPP1 (O04348), TPP2 (Q9M9Z2)
- Arthroderma otae (strain ATCC MYA-4605 / CBS 113480) (Microsporum canis): SEC11 (C5FQ45)
- Aspergillus clavatus (strain ATCC 1007 / CBS 513.65 / DSM 816 / NCTC 3887 / NRRL 1 / QM 1276 / 107): sec11 (A1CL29)
- Aspergillus fischeri (strain ATCC 1020 / DSM 3700 / CBS 544.65 / FGSC A1164 / JCM 1740 / NRRL 181 / WB 181) (Neosartorya fischeri): sec11 (A1D6D8)
- Aspergillus fumigatus (strain ATCC MYA-4609 / CBS 101355 / FGSC A1100 / Af293) (Neosartorya fumigata): sec11 (Q4WYF4)
- Aspergillus fumigatus (strain CBS 144.89 / FGSC A1163 / CEA10) (Neosartorya fumigata): sec11 (B0XWT3)
- Aspergillus nidulans (strain FGSC A4 / ATCC 38163 / CBS 112.46 / NRRL 194 / M139) (Emericella nidulans): sec11 (Q5B8K4)
- Aspergillus oryzae (strain ATCC 42149 / RIB 40) (Yellow koji mold): sec11 (Q2UBW3)
- Aspergillus terreus (strain NIH 2624 / FGSC A1156): sec11 (Q0CQC5)
- Bacillus amyloliquefaciens (Bacillus velezensis): sipA (P41026), sipS2 (P41025)
- Bacillus caldolyticus: lepB (P41027)
- Bacillus licheniformis: lepB (P42668)
- Bacillus subtilis (strain 168): sipS (P28628), sipT (P71013), sipU (P42959), sipV (O07560), sipW (P54506)
- Bacillus subtilis subsp. natto: sipP (P37943), sipP (Q57350)
- Blastomyces gilchristii (strain SLH14081) (Blastomyces dermatitidis): SEC11 (C5JJG5)
- Bos taurus (Bovine): SEC11A (P67810)
- Buchnera aphidicola subsp. Acyrthosiphon pisum (strain APS) (Acyrthosiphon pisum symbiotic bacterium): lepB (P57347)
- Buchnera aphidicola subsp. Baizongia pistaciae (strain Bp): lepB (Q89AM6)
- Buchnera aphidicola subsp. Schizaphis graminum (strain Sg): lepB (Q8K9R0)
- Candida albicans (strain SC5314 / ATCC MYA-2876) (Yeast): SEC11 (Q5A869)
- Candida albicans (strain WO-1) (Yeast): SEC11 (C4YNJ0)
- Candida dubliniensis (strain CD36 / ATCC MYA-646 / CBS 7987 / NCPF 3949 / NRRL Y-17841) (Yeast): SEC11 (B9WKT4)
- Candida tropicalis (strain ATCC MYA-3404 / T1) (Yeast): SEC11 (C5M4J6)
- Canis lupus familiaris (Dog) (Canis familiaris): SEC11A (P67811), SEC11C (P13679)
- Chaetomium globosum (strain ATCC 6205 / CBS 148.51 / DSM 1962 / NBRC 6347 / NRRL 1970) (Soil fungus): SEC11 (Q2H1P3)
- Clavispora lusitaniae (strain ATCC 42720) (Yeast) (Candida lusitaniae): SEC11 (C4Y3D4)
- Coccidioides posadasii (strain C735) (Valley fever fungus): SEC11 (C5PA33)
- Coccidioides posadasii (strain RMSCC 757 / Silveira) (Valley fever fungus): SEC11 (E9CXH2)
- Colletotrichum graminicola (strain M1.001 / M2 / FGSC 10212) (Maize anthracnose fungus) (Glomerella graminicola): SEC11 (E3QXY4)
- Debaryomyces hansenii (strain ATCC 36239 / CBS 767 / BCRC 21394 / JCM 1990 / NBRC 0083 / IGC 2968) (Yeast) (Torulaspora hansenii): SEC11 (Q6BP15)
- Dictyostelium discoideum (Social amoeba): sec11 (Q86JD4)
- Eremothecium gossypii (strain ATCC 10895 / CBS 109.51 / FGSC 9923 / NRRL Y-1056) (Yeast) (Ashbya gossypii): SEC11 (Q759W4)
- Escherichia coli (strain K12): lepB (P00803)
- Fusarium vanettenii (strain ATCC MYA-4622 / CBS 123669 / FGSC 9596 / NRRL 45880 / 77-13-4) (Fusarium solani subsp. pisi): SEC11 (C7ZHK5)
- Grosmannia clavigera (strain kw1407 / UAMH 11150) (Blue stain fungus) (Graphiocladiella clavigera): SEC11 (F0XJH4)
- Haemophilus influenzae (strain ATCC 51907 / DSM 11121 / KW20 / Rd): lepB (P44454)
- Helicobacter pylori (strain ATCC 700392 / 26695) (Campylobacter pylori): lepB (O25300)
- Helicobacter pylori (strain J99 / ATCC 700824) (Campylobacter pylori J99): lepB (Q9ZLQ5)
- Histoplasma mississippiense (Darling's disease fungus): SEC11 (A6QX24)
- Homo sapiens (Human): SEC11A (P67812), SEC11B (P0C7V7), SEC11C (Q9BY50)
- Kluyveromyces lactis (strain ATCC 8585 / CBS 2359 / DSM 70799 / NBRC 1267 / NRRL Y-1140 / WM37) (Yeast) (Candida sphaerica): SEC11 (Q6CMR5)
- Komagataella phaffii (strain GS115 / ATCC 20864) (Yeast) (Pichia pastoris): SEC11 (C4QXP7)
- Laccaria bicolor (strain S238N-H82 / ATCC MYA-4686) (Bicoloured deceiver) (Laccaria laccata var. bicolor): SEC11 (B0D4L0)
- Lachancea thermotolerans (strain ATCC 56472 / CBS 6340 / NRRL Y-8284) (Yeast) (Kluyveromyces thermotolerans): SEC11 (C5DDH1)
- Leptolyngbya laminosa (Phormidium laminosum): lepB (Q51876)
- Leptosphaeria maculans (strain JN3 / isolate v23.1.3 / race Av1-4-5-6-7-8) (Blackleg fungus) (Phoma lingam): SEC11 (E5A8D2)
- Lodderomyces elongisporus (strain ATCC 11503 / CBS 2605 / JCM 1781 / NBRC 1676 / NRRL YB-4239) (Yeast) (Saccharomyces elongisporus): SEC11 (A5DS09)
- Metarhizium acridum (strain CQMa 102): SEC11 (E9E796)
- Metarhizium robertsii (strain ARSEF 23 / ATCC MYA-3075) (Metarhizium anisopliae (strain ARSEF 23)): SEC11 (E9F8V9)
- Meyerozyma guilliermondii (strain ATCC 6260 / CBS 566 / DSM 6381 / JCM 1539 / NBRC 10279 / NRRL Y-324) (Yeast) (Candida guilliermondii): SEC11 (A5DIZ8)
- Mus musculus (Mouse): Sec11a (Q9R0P6), Sec11c (Q9D8V7)
- Mycobacterium leprae (strain TN): lepB (O33021)
- Mycobacterium tuberculosis (strain ATCC 25618 / H37Rv): lepB (P9WKA1)
- Mycobacterium tuberculosis (strain CDC 1551 / Oshkosh): lepB (P9WKA0)
- Nannizzia gypsea (strain ATCC MYA-4604 / CBS 118893) (Arthroderma gypseum): SEC11 (E4V4X0)
- Neurospora crassa (strain ATCC 24698 / 74-OR23-1A / CBS 708.71 / DSM 1257 / FGSC 987): sec11 (Q7RY44)
- Ogataea parapolymorpha (strain ATCC 26012 / BCRC 20466 / JCM 22074 / NRRL Y-7560 / DL-1) (Yeast) (Hansenula polymorpha): SEC11 (E7R7C4)
- Paracoccidioides brasiliensis (strain Pb03): SEC11 (C0S3S0)
- Paracoccidioides brasiliensis (strain Pb18): SEC11 (C1FYD2)
- Paracoccidioides lutzii (strain ATCC MYA-826 / Pb01) (Paracoccidioides brasiliensis): SEC11 (C1GU90)
- Penicillium rubens (strain ATCC 28089 / DSM 1075 / NRRL 1951 / Wisconsin 54-1255) (Penicillium chrysogenum): sec11 (B6HC89)
- Plasmodium falciparum (isolate 3D7): SEC11 (Q8IE14)
- Podospora anserina (strain S / ATCC MYA-4624 / DSM 980 / FGSC 10383) (Pleurage anserina): SEC11 (B2B3T2)
- Pongo abelii (Sumatran orangutan) (Pongo pygmaeus abelii): SEC11A (Q5R9C7), SEC11C (Q5RC30)
- Pseudomonas aeruginosa (strain ATCC 15692 / DSM 22644 / CIP 104116 / JCM 14847 / LMG 12228 / 1C / PRS 101 / PAO1): lepB (Q9I5G7)
- Pseudomonas fluorescens: lepB (P26844)
- Pyrenophora teres f. teres (strain 0-1) (Barley net blotch fungus) (Drechslera teres f. teres): sec11 (E3RR70)
- Pyrenophora tritici-repentis (strain Pt-1C-BFP) (Wheat tan spot fungus) (Drechslera tritici-repentis): sec11 (B2WEL2)
- Pyricularia oryzae (strain 70-15 / ATCC MYA-4617 / FGSC 8958) (Rice blast fungus) (Magnaporthe oryzae): SEC11 (A4RGA1)
- Rattus norvegicus (Rat): Sec11a (P42667), Sec11c (Q9WTR7)
- Rickettsia akari (strain Hartford): lepB (A8GM78)
- Rickettsia bellii (strain OSU 85-389): lepB (A8GYE1)
- Rickettsia bellii (strain RML369-C): lepB (Q1RHA1)
- Rickettsia canadensis (strain McKiel): lepB (A8EXI2)
- Rickettsia conorii (strain ATCC VR-613 / Malish 7): lepB (Q92JB1)
- Rickettsia felis (strain ATCC VR-1525 / URRWXCal2) (Rickettsia azadi): lepB (Q4UKA7)
- Rickettsia massiliae (strain Mtu5): lepB (A8F0M1)
- Rickettsia prowazekii (strain Madrid E): lepB (Q9ZE32)
- Rickettsia rickettsii (strain Sheila Smith): lepB (A8GQT7)
- Rickettsia typhi (strain ATCC VR-144 / Wilmington): lepB (Q8L2J7)
- Saccharomyces cerevisiae (strain ATCC 204508 / S288c) (Baker's yeast): SEC11 (P15367)
- Saccharomyces cerevisiae (strain AWRI796) (Baker's yeast): SEC11 (E7KDY6)
- Saccharomyces cerevisiae (strain FostersB) (Baker's yeast): SEC11 (E7Q587)
- Saccharomyces cerevisiae (strain JAY291) (Baker's yeast): SEC11 (C7GLT4)
- Saccharomyces cerevisiae (strain Lalvin EC1118 / Prise de mousse) (Baker's yeast): SEC11 (C8ZAS4)
- Saccharomyces cerevisiae (strain Lalvin QA23) (Baker's yeast): SEC11 (E7KQ01)
- Saccharomyces cerevisiae (strain RM11-1a) (Baker's yeast): SEC11 (B3LTI7)
- Saccharomyces cerevisiae (strain VIN 13) (Baker's yeast): SEC11 (E7LVX4)
- Saccharomyces cerevisiae (strain YJM789) (Baker's yeast): SEC11 (A6ZVU2)
- Saccharomyces cerevisiae (strain Zymaflore VL3) (Baker's yeast): SEC11 (E7QG89)
- Salmonella typhi: lepB (P0A1W3)
- Salmonella typhimurium (strain LT2 / SGSC1412 / ATCC 700720): lepB (P0A1W2)
- Scheffersomyces stipitis (strain ATCC 58785 / CBS 6054 / NBRC 10063 / NRRL Y-11545) (Yeast) (Pichia stipitis): SEC11 (A3LXS1)
- Schizophyllum commune (strain H4-8 / FGSC 9210) (Split gill fungus): SEC11 (D8Q7Q5)
- Schizosaccharomyces pombe (strain 972 / ATCC 24843) (Fission yeast): sec11 (O74323)
- Sclerotinia sclerotiorum (strain ATCC 18683 / 1980 / Ss-1) (White mold) (Whetzelinia sclerotiorum): sec11 (A7E716)
- Staphylococcus aureus: spsB (P0A070)
- Staphylococcus aureus (strain COL): spsB (Q5HHB9)
- Staphylococcus aureus (strain MRSA252): spsB (Q6GIC3)
- Staphylococcus aureus (strain MSSA476): spsB (Q6GAW1)
- Staphylococcus aureus (strain MW2): spsB (P0A069)
- Staphylococcus aureus (strain Mu50 / ATCC 700699): spsB (P0A067)
- Staphylococcus aureus (strain N315): spsB (P0A068)
- Streptococcus pneumoniae (strain ATCC BAA-255 / R6): lepB (P59662)
- Streptococcus pneumoniae serotype 4 (strain ATCC BAA-334 / TIGR4): lepB (O07344)
- Synechocystis sp. (strain ATCC 27184 / PCC 6803 / Kazusa): lepB1 (P72660), lepB2 (P73157)
- Talaromyces marneffei (strain ATCC 18224 / CBS 334.59 / QM 7333) (Penicillium marneffei): sec11 (B6Q5G0)
- Talaromyces stipitatus (strain ATCC 10500 / CBS 375.48 / QM 6759 / NRRL 1006) (Penicillium stipitatum): sec11 (B8M5K5)
- Trichophyton mentagrophytes (strain ATCC MYA-4681 / CBS 112371) (Arthroderma benhamiae): SEC11 (D4ALL0)
- Trichophyton verrucosum (strain HKI 0517): SEC11 (D4D5I1)
- Tuber melanosporum (strain Mel28) (Perigord black truffle): SEC11 (D5GNC3)
- Uncinocarpus reesii (strain UAMH 1704) (Gymnoascus siglerae): SEC11 (C4JYM4)
- Verticillium alfalfae (strain VaMs.102 / ATCC MYA-4576 / FGSC 10136) (Verticillium wilt of alfalfa) (Verticillium albo-atrum): SEC11 (C9S8G0)
- Yarrowia lipolytica (strain CLIB 122 / E 150) (Yeast) (Candida lipolytica): SEC11 (Q6CAG9)
- Zygosaccharomyces rouxii (Yeast) (Saccharomyces rouxii): SEC11 (C5E3W1)
